2-Hydroxy-6-ketononatrienedioate (cpd09255) in ModelSEED biochemistry

formula C9H6O6, charge -2, mass 210.0; SMILES O=C([O-])/C=C/C(=O)/C=C\C=C(\O)C(=O)[O-]; InChIKey WCJYZUFKKTYNLB-PFCALIJCSA-L

Synonyms: (2Z,4E,7E)-2-hydroxy-6-oxonona-2,4,7-triene-1,9-dioate; (2E,4Z,7E)-2-hydroxy-6-oxonona-2,4,7-trienedioate; (2E,4Z,7E)-2-hydroxy-6-oxonona-2,4,7-trienedioate dianion; (2E,4Z,7E)-2-hydroxy-6-oxononatrienedioate; (2Z,4E,7E)-2-Hydroxy-6-oxonona-2,4,7-triene-1,9-dioate; (2Z,4E,7E)-2-hydroxy-6-oxonona-2,4,7-trienedioate; 2-hydroxy-6-oxonona-2,4,7-triene-1,9-dioate; 2-hydroxy-6-oxonona-2,4,7-triene-1,9-dioic acid

KEGG C12624; MetaCyc CPD0-2184; ChEBI 61450, 66888; BiGG hkntd

Formed in:
- O2 + 2,3-dihydroxicinnamic acid => H+ + 2-Hydroxy-6-ketononatrienedioate (rxn04603, EC 1.13.11.16)
- O2 + 2,3-dihydroxicinnamic acid <=> H+ + 2-Hydroxy-6-ketononatrienedioate (rxn30010)
Consumed in:
- H2O + 2-Hydroxy-6-ketononatrienedioate => H+ + Fumarate + Oxopent-4-enoate (rxn04604, EC 3.7.1.-, 3.7.1.14)
- H2O + 2-Hydroxy-6-ketononatrienedioate => H+ + Fumarate + (2Z)-2-hydroxypenta-2,4-dienoate (rxn42019, EC 3.7.1.14)